A drug group

[Class]
- Antibacterial
- DG01710  beta-Lactam antibiotic
- DG01714  Cephalosporin skeleton group
- DG01488  Cephem
- DG01776  Third-generation cephalosporin
- DG01804  Oxyimino beta-lactam

Name of this drug group: Cefixime
KEGG drug group DG00577

[Members]
- D00258  Cefixime (INN)
- D07640  Cefixime (USP); Cefixime hydrate (JP18)  <JP/US>

[Comment]
- ATC code: J01DD08
